Pathway figure: Kinetic model of the NSCLC-specific EGFR signaling pathway
Paper: Simulating non-small cell lung cancer with a multiscale agent-based model. Zhihui Wang, et al. Theor Biol Med Model. 2007;4:50-50. PMC2259313, Figure 1

Caption: Kinetic model of the NSCLC-specific EGFR signaling pathway. The arrows represent the reactions specified in Tables 1 and 2.
